MNXR136349: fatty-acid--CoA ligase (Iso-C15:0)

Reaction: diphosphate (MNXM11) + AMP (MNXM728294) + Iso-C15:0 CoA (MNXM8751) = fa3 (MNXM3272) + ATP (MNXM3) + CoA (MNXM727276)
Not balanced or not checked.
EC numbers: 6.2.1.3 (long-chain-fatty-acid--CoA ligase)

The same reaction in each source database:
- ModelSEED rxn10406 (fatty-acid--CoA ligase (Iso-C15:0); FACOAL150(ISO)): ATP + CoA + fa3 = PPi + AMP + Iso-C15:0 CoA
